Identification of all genes in the predicted biosynthetic pathway of sulfated fucans in the draft genome of Cladosiphon okamuranus
A draft genome of the brown alga, Cladosiphon okamuranus, S-strain: a platform for future studies of ‘mozuku’ biology. Koki Nishitsuji, et al. DNA Res. 2016 Dec;23(6):561-570. PMC5144679, F3

Identification of all genes in the predicted biosynthetic pathway of sulfated fucans in the draft genome of Cladosiphon okamuranus. (A) A schematic representation of the biosynthetic pathway of sulphated fucans in brown algae, based on the description of Michel et al. Genes encoding each of the enzymes in the genomes of Cladosiphon okamuranus (C.ok) and Ectocarpus siliculosus (E.si), and the number of identified genes is shown in broken squares. (B) The location of candidate genes for l-fucosinase (FK) and GDP-fucose pyrophosphorylase (GFPP) in the C. okamuranus genome, suggesting the presence of an enzymatic gene cluster having shared synteny with E. siliculosus (http://bioinformatics.psb.ugent.be/orcae/overview/Ectsi). Two enzymatic genes that contain sulphotransferase and hydrolase domains are clustered with a gene (magenta) for a bifunctional enzyme with FK and GHMP-kinase domains. Genes coloured grey encode conserved proteins with RNA-binding domains.

Candidate Homo sapiens genes, from OCR of the figure and alias matching: FPGT, PI3
